Ortholog: MFS transporter, DHA1 family, purine ribonucleoside efflux pump
KEGG ortholog K03445
Symbol: nepI

Functional classification:
- KEGG Orthology (KO) > Brite Hierarchies > Protein families: signaling and cellular processes > Transporters
- Transporters > Major facilitator superfamily (MFS) > Drug transporters > Drug:H+ antiporter-1 (12 spanner) (DHA1) family

Genes in model organisms:
- Escherichia coli K-12 MG1655: nepI

Cross-references:
- COG: COG2814
- TC: 2.A.1.2.26

References:
- Gronskiy SV et al. The yicM (nepI) gene of Escherichia coli encodes a major facilitator superfamily protein involved in efflux of purine ribonucleosides. FEMS Microbiol Lett 250:39-47 (2005) doi:10.1016/j.femsle.2005.06.051
